Automatic matches of the figure's words to Homo sapiens gene names (unchecked): CGAS, TBK1, IRF3

Caption: The STING signaling pathway. Activated STING undergoes conformational changes, engaging TBK1 and IRF3. TBK1, forming a homodimer, interacts with two STING molecules, inducing a conformational shift that releases the C-terminal tail of STING. This enables recruitment and activation of TBK1, leading to phosphorylation of serine 366 of the STING C-terminal tail. Phosphorylated IRF3 undergoes homodimerization, translocates to the nucleus, and triggers the transcription of type I interferon (IFN) and other interferon-stimulated genes (ISGs). The STING-TBK1-IRF3 axis acts as a critical link in antiviral defense, orchestrating IFN production to curb viral replication and spread. Importantly, the STING-TBK1-IRF3 pathway also intersects with canonical NF-κB signaling (Created with Biorender)
Paper: Targeting STING signaling for the optimal cancer immunotherapy. Yan Xu, et al. Front Immunol. 2024;15(NA). PMC11500076, F1
Pathway figure: STING signaling pathway
